Target: NOL9+PELP1+SENP3+TEX10+WDR18
Organism: Homo sapiens
Identifier: complex of Q5SY16_Q8IZL8_Q9BV38_Q9H4L4_Q9NXF1

Regulation collected from pathway and interaction resources:
LAS1L (Ribosomal biogenesis protein LAS1L) activates NOL9+PELP1+SENP3+TEX10+WDR18 [SIGNOR; PMID 22190735]

Intercellular roles and location: intracellular